Candidate Homo sapiens genes, from OCR of the figure and alias matching: ATP8A2, FAM3A, PDX1, MPEG1, AKT1, AKT2, AKT3, PRKAA1, PRKAA2, PRKAB1, PRKAB2, PRKAG1, PRKAG2, PRKAG3

Caption: FAM3A is a novel target for treating diabetes and NAFLD. FAM3A is a new mitochondrial protein that enhances ATP production and release in pancreatic β cells and hepatocytes. In physiological condition, FAM3A-ATP-P2R signaling pathway plays important roles in controlling PDX-1 and insulin expressions in pancreatic β cells, and suppressing gluconeogenesis and lipogenesis independent of insulin in liver. Under diabetic condition, inhibition of FAM3A-ATP-P2R signaling pathway causes pancreatic β dysfunctions, and increases hepatic gluconeogenesis and lipogenesis. Clearly, activating FAM3A-ATP-P2R signaling pathway represents a novel strategy for treating T2DM and NAFLD. Akt, protein kinase B; ATP, adenosine triphosphate; FFAs, free fatty acids; NAFLD, non-alcoholic fatty liver disease. P2R, purinergic P2 receptors (ATP, ADP and UTP as ligands); PDX-1, pancreatic and duodenal homeobox 1.
Paper: ATP Secretion and Metabolism in Regulating Pancreatic Beta Cell Functions and Hepatic Glycolipid Metabolism. Jing Li, et al. Front Physiol. 2022;13:918042. PMC9253475, F2
Pathway figure: ATP Secretion and Metabolism in Regulating Pancreatic Beta Cell Functions and Hepatic Glycolipid Metabolism
